hsa-let7c-5p
Type: microRNA
Organism: Homo sapiens
Identifier: URS000050DE77_9606

Targets:
hsa-let7c-5p (microRNA) represses the expression of TGFBR1 by post transcriptional regulation. PMID 19841744